MNXR202689: reaction in the MetaNetX namespace

Reaction: (9Z)-octadecenoyl-CoA + 1-O-hexadecylglycerol = 1-O-hexadecyl-3-(9Z)-octadecenoylglycerol + CoA
Mass and charge balanced.

The same reaction in each source database:
- Rhea 77575: 1-O-hexadecylglycerol + (9Z)-octadecenoyl-CoA = 1-O-hexadecyl-3-(9Z)-octadecenoylglycerol + CoA
